LiuR regulon
Aeromonas hydrophila subsp. hydrophila ATCC 7966, RegPrecise 3

Biological process: Branched-chain amino acid degradation
Regulator family: MerR
Regulator locus tag: AHA_2073, AHA_2141
Regulog: LiuR - Psychromonadaceae/Aeromonadales
Regulator type: Transcription factor
Regulation mode: repressor
Size: 23 genes in 7 operons
Method: comparative genomics reconstruction; positions are relative to the first gene's start codon

Regulated operons:
- ivdA. Site: CCTTACCCAAACGTCAAC at -89 (score 5). Genes: ivdA (AHA_2143): 3-ketoacyl-CoA thiolase [isoleucine degradation] (EC 2.3.1.16).
- prpB-prpC-prpD. Sites: ATTGACGTTAACGTAAAC at -60 (score 5.8); GTTAACGTAAACGTGATA at -54 (score 4.6). Genes: prpB (AHA_2265): Methylisocitrate lyase (EC 4.1.3.30); prpC (AHA_2266): 2-methylcitrate synthase (EC 2.3.3.5); prpD (AHA_2267): 2-methylcitrate dehydratase (EC 4.2.1.79).
- ivdB-ivdC-ivdD-ivdE-ivdF-ivdG. Sites: GTTTACGTTAGCGTAAAC at -159 (score 6.2); GTTAGCGTAAACGTAAAT at -153 (score 4.8). Genes: ivdB (AHA_2079): Methylmalonate-semialdehyde dehydrogenase (EC 1.2.1.27); ivdC (AHA_2080): Branched-chain acyl-CoA dehydrogenase (EC 1.3.99.12); ivdD (AHA_2081): 3-hydroxyisobutyryl-CoA hydrolase (EC 3.1.2.4); ivdE (AHA_2082): Enoyl-CoA hydratase/isomerase family protein; ivdF (AHA_2083): 3-hydroxyisobutyrate dehydrogenase (EC 1.1.1.31); ivdG (AHA_2084): 3-hydroxyacyl-CoA dehydrogenase [isoleucine degradation] (EC 1.1.1.35).
- etfB-etfA. Site: GTTTACGTAAACGTAAAG at -75 (score 6.3). Genes: etfB (AHA_1976): Electron transfer flavoprotein, beta subunit; etfA (AHA_1977): Electron transfer flavoprotein, alpha subunit.
- etfD-etfD. Site: CTTTACGTTTACGTAAAC at -58 (score 6.3). Genes: etfD (AHA_1975): Electron transfer flavoprotein-ubiquinone oxidoreductase (EC 1.5.5.1); etfD (AHA_1974): Electron transfer flavoprotein-ubiquinone oxidoreductase (EC 1.5.5.1).
- liuA-liuB-liuC-liuD-liuE-liuR1-AHA_2072-AHA_2071. Sites: ATTTACGTTTACGCTAAC at -111 (score 4.8); GTTTACGCTAACGTAAAC at -105 (score 6.2). Genes: liuA (AHA_2078): Isovaleryl-CoA dehydrogenase (EC 1.3.99.10); liuB (AHA_2077): Methylcrotonyl-CoA carboxylase carboxyl transferase subunit (EC 6.4.1.4); liuC (AHA_2076): Methylglutaconyl-CoA hydratase (EC 4.2.1.18); liuD (AHA_2075): Methylcrotonyl-CoA carboxylase biotin-containing subunit (EC 6.4.1.4); liuE (AHA_2074): Hydroxymethylglutaryl-CoA lyase (EC 4.1.3.4); liuR1 (AHA_2073): Predicted transcriptional regulator LiuR of leucine degradation pathway, MerR family; AHA_2072: Periplasmic binding protein; AHA_2071: hypothetical protein.
- liuR2. Site: GTTGACGTTTGGGTAAGG at -17 (score 5). Genes: liuR2 (AHA_2141): Predicted transcriptional regulator LiuR of leucine degradation pathway, MerR family.
